Caption: Schematic representation of the NF-κB-mediated inhibition of inflammatory responses by the polyphenolic extract of Dowijigi flower. LPS, lipopolysaccharide; TLR, Toll-like receptor; IκB, inhibitor of κB; IκBα, inhibitor of κBα; COX2, cyclooxygenase-2; iNOS, inducible nitric oxide synthase; IL, interleukin; TNF, tumor necrosis factor; NO, nitric oxide; PGE2, prostaglandin E2; p, phosphorylated.
Paper: Artemisia iwayomogi (Dowijigi) inhibits lipopolysaccharide-induced inflammation in RAW264.7 macrophages by suppressing the NF-κB signaling pathway. Seong Min Kim, et al. Exp Ther Med. 2020 Mar;19(3):2161-2170. PMC7027351, F8
Pathway figure: NFKB-mediated inhibition of inflammatory responses by the polyphenolic extract of Dowijigi flower
